Reaction: NADH + acetyl-CoA + C18:5 fatty acyl-coa, derived from C20:5 + H2O2 = (5Z,8Z,11Z,14Z,17Z)-eicosapentaenoyl-CoA + CoA + O2 + NAD(+) + H2O
Not balanced or not checked.
Compounds:
- NADH (MNXM10; chebi:57945), C21H27N7O14P2, charge -2, SMILES NC(=O)C1=CN([C@@H]2O[C@H](COP(=O)([O-])OP(=O)([O-])OC[C@H]3O[C@@H](N4C=NC5=C4N=CN=C5N)[C@H](O)[C@@H]3O)[C@@H](O)[C@H]2O)C=CC1
- acetyl-CoA (MNXM1104266; chebi:57288), C23H34N7O17P3S, charge -4, SMILES CC(=O)SCCNC(=O)CCNC(=O)[C@H](O)C(C)(C)COP(=O)([O-])OP(=O)([O-])OC[C@H]1O[C@@H](N2C=NC3=C2N=CN=C3N)[C@H](O)[C@@H]1OP(=O)([O-])[O-]
- C18:5 fatty acyl-coa, derived from C20:5 (MNXM163335; biggM:c185_3Z_6Z_9Z_12Z_15Zcoa)
- H2O2 (MNXM732620; chebi:16240), H2O2, charge 0, SMILES [H]OO[H]
- (5Z,8Z,11Z,14Z,17Z)-eicosapentaenoyl-CoA (MNXM1105681; chebi:73862), C41H60N7O17P3S, charge -4, SMILES CC/C=C\C/C=C\C/C=C\C/C=C\C/C=C\CCCC(=O)SCCNC(=O)CCNC(=O)[C@H](O)C(C)(C)COP(=O)([O-])OP(=O)([O-])OC[C@H]1O[C@@H](N2C=NC3=C2N=CN=C3N)[C@H](O)[C@@H]1OP(=O)([O-])[O-]
- CoA (MNXM727276; chebi:57287), C21H32N7O16P3S, charge -4, SMILES CC(C)(COP(=O)([O-])OP(=O)([O-])OC[C@H]1O[C@@H](N2C=NC3=C2N=CN=C3N)[C@H](O)[C@@H]1OP(=O)([O-])[O-])[C@@H](O)C(=O)NCCC(=O)NCCS
- O2 (MNXM735438; chebi:15379), O2, charge 0, SMILES O=O
- NAD(+) (MNXM8; chebi:57540), C21H26N7O14P2, charge -1, SMILES NC(=O)C1=CC=C[N+]([C@@H]2O[C@H](COP(=O)([O-])OP(=O)([O-])OC[C@H]3O[C@@H](N4C=NC5=C4N=CN=C5N)[C@H](O)[C@@H]3O)[C@@H](O)[C@H]2O)=C1
- H2O (WATER; mnx:WATER), H2O, charge 0, SMILES [H]O[H]

The same reaction in each source database:
- BiGG: Acetyl-CoA + Hydrogen peroxide + H+ + Nicotinamide adenine dinucleotide - reduced + C18:5 fatty acyl-coa, derived from C20:5 = Coenzyme A + H2O H2O + Nicotinamide adenine dinucleotide + O2 O2 + Timnodonyl coenzyme A

Names: Beta oxidation of fatty acid

Source identifiers: BiGG FAOXC205_5Z_8Z_11Z_14Z_17Zx
MetaNetX MNXR99346
